Type: synthetic organic, approved drug

Targets:
1. Kv1.1 [Kcna1] (channel blocker; pKd 3.7; mouse; PMID 7517498)
2. Kv1.2 [Kcna2] (channel blocker, pore blocker; pKd 3.7; rat; PMID 7517498)
3. Kv1.5 [KCNA5] (channel blocker; pKd 4.0; human; PMID 7517498)
4. Kv1.7 [KCNA7] (channel blocker; pKd 5.1; human; PMID 11896454)
5. Kv3.1 [Kcnc1] (channel blocker; pIC50 4.0; mouse; PMID 7517498)

Ligand: flecainide